Possible Homo sapiens genes, matched automatically to the figure's text: SMAR, GCLC, NQO1, SOD1, KEAP1, CUL3
Possible Mus musculus genes, matched automatically to the figure's text: 106821731, ac, Gclc, Nq1, Keap1, Cul3, vc

Caption: Epigenetic mechanisms and therapeutic strategies targeting NRF2/KEAP1 pathway. CpG sites of NFE2L2 promoter region can be epigenetically modified by DNMT-based methylation, while histone acetylation is maintained by the coordination of HATs and HDACs, which acetylate or deacetylate the lysine residues in the N-terminal tails of histones protruding from the octamer respectively. SFN, a natural phytochemical, primarily attenuates both DNMTs and HDACs, individually suppressing DNA hypermethylation and histones deacetylation, ultimately upregulating NRF2. Another epigenetic modification of NRF2/KEAP1 pathway deregulation in cancer comes from several miRNAs that downregulate or upregulate NRF2 protein expression in the cytoplasm by directly targeting 3′-UTR sequences of NRF2 or KEAP1 mRNA. The important phytochemicals and mechanisms interacting with NRF2/KEAP1 pathway are displayed. For instance, Vitamin C could inhibit miR-93 to upregulate NRF2 mRNA while PEITC could inhibit miR-200c to downregulate KEAP1 mRNA, jointly resulting in activation of NRF2/KEAP1 pathway. Under normal conditions, NRF2 is bound to KEAP1, ubiquitylated by CUL3 ubiquitin ligase, and turns into proteasomal degradation. In response to oxidative stress, KEAP1 is suppressed and leads to NRF2 stabilization. Subsequently, it translocates to the nucleus where it binds to the ARE in the genome with sMAF proteins, and eventually activates the transcription of its downstream genes, which are mainly involved in the redox homeostasis of the cell. DNMT: DNA methyltransferase; Me: methyl group; HAT: histone acetyltransferase; HDAC: histone deacetylase; AC: acetyl group; miRNA: microRNA; RNA Pol II: RNA polymerase II; pri-miRNA: primary miRNA; pre-miRNA: precursor miRNA; Ago: argonaute protein; ARE: antioxidant response element; SFN: Sulforaphane; PEITC: Phenethyl-isothiocyanate.
Paper: Epigenetic Therapeutics Targeting NRF2/KEAP1 Signaling in Cancer Oxidative Stress. Shunhao Zhang, et al. Front Pharmacol. 2022;13:924817. PMC9218606, F4
Pathway figure: Epigenetic Therapeutics Targeting NRF2/KEAP1 Signaling in Cancer Oxidative Stress
